ZBTB10 (zinc finger and BTB domain containing 10)
Signalling relations curated in SPIKE. Organism: Homo sapiens.

Upstream: MIR27A inhibits (-) ZBTB10 [Mertens-Talcott 2007, PMID 18006846]
Upstream: ATM regulates (effect not stated) ZBTB10 by phosphorylation [Matsuoka 2007, PMID 17525332]